# Viral protein
Type: protein family
Organism: Homo sapiens
Identifier: SIGNOR-PF88
Members: BPLF1, BLLF1, BZLF2, BZLF1, BRLF1, EBNA1, gL, BGLF5, gH, LF2, S, BGLF4, S, N, 3b, 6, 8a, 8b

Targets:
1. Viral protein (protein family) is a component of Ubiquitinated-Viral_Protein (complex). PMID 25688236